A compound

## Properties
Formula: C58H59O36
Exact mass: 1331.2786
Mol weight: 1332.0675

## Classification
Glycosides > O-glycosides > Anthocyanin glycosides > Glycosylated cyanidin

This compound is Anemone blue anthocyanin 4.
KEGG compound C12133

## Cross-references
PubChem: 14280
ChEBI: 31219
NIKKAJI: J2.780.925A
